# coenzyme F430 synthetase
KEGG ortholog K21612
Symbol: cfbE
EC: 6.4.1.9

Reactions catalysed
  15,17(3)-Seco-F430-17(3)-acid + ATP <=> Coenzyme F430 + ADP + Orthophosphate (R11629)

Pathways
  Porphyrin metabolism (map00860)
  Metabolic pathways (map01100)
  Biosynthesis of secondary metabolites (map01110)
  Microbial metabolism in diverse environments (map01120)
  Biosynthesis of cofactors (map01240)

Modules
  Coenzyme F430 biosynthesis, sirohydrochlorin => coenzyme F430 (M00836)

Functional classification
  Enzymes > 6. Ligases > 6.4  Forming carbon-carbon bonds > 6.4.1  Ligases that form carbon-carbon bonds (only sub-subclass identified to date) > 6.4.1.9  coenzyme F430 synthetase

Cross-references
  COG: COG0770

References
  Zheng K et al. The biosynthetic pathway of coenzyme F430 in methanogenic and methanotrophic archaea. Science 354:339-342 (2016) doi:10.1126/science.aag2947
